hz cryst

Organism: Plasmodium falciparum 3D7
Source: Malaria Parasite Metabolic Pathways (MPMP)

Proteins in the map:
- PF3D7_0621000
